GMP biosynthesis via salvage pathway in Rhodobacter capsulatus (strain ATCC BAA-309 / NBRC 16581 / SB1003)

Class: Purine metabolism

Sub-pathway: GMP from guanine
Step 1 of 1: Hypoxanthine-guanine phosphoribosyltransferase, gene hpt (RCAP_rcc01790), UniProt P37171, EC 2.4.2.8
  hypoxanthine + 5-phospho-alpha-D-ribose 1-diphosphate => IMP + diphosphate [RHEA:17973]
  guanine + 5-phospho-alpha-D-ribose 1-diphosphate => GMP + diphosphate [RHEA:25424]
  Cofactors: Mg(2+)
  Location: Cytoplasm
  Evidence for the pathway: by similarity
